Adenylate cyclase type 7 (gene ADCY7, UniProt P51828, HMDBP00704, locus 16q12.1); also called ATP pyrophosphate-lyase 7, Adenylate cyclase type VII, Adenylyl cyclase 7

Organism: Homo sapiens
EC: 4.6.1.1, 2.7.7.85
Location: Membrane; Multi-pass membrane protein
General function: Involved in phosphorus-oxygen lyase activity
Specific function: This is a membrane-bound, calcium-inhibitable adenylyl cyclase.
Domains: DUF1053 (PF06327), Guanylate_cyc (PF00211)

Reactions
reaction R00089 (experimental data)
reaction R00434 (experimental data)

Pathways
Bile secretion (map04976); Calcium signaling pathway (map04020); Chemokine signaling pathway (map04062); Cholinergic synapse (map04725); Circadian entrainment (map04713); Dilated cardiomyopathy (map05414); GABAergic synapse (map04727); Gap junction (map04540); Gastric acid secretion (map04971); Glutamatergic synapse (map04724); GnRH signaling pathway (map04912); Human T-cell leukemia virus 1 infection (map05166); Insulin secretion (map04911); Melanogenesis (map04916); Morphine addiction (map05032); Oocyte meiosis (map04114); Pancreatic secretion (map04972); Progesterone-mediated oocyte maturation (map04914); Purine metabolism (map00230); Retrograde endocannabinoid signaling (map04723); Salivary secretion (map04970); Vascular smooth muscle contraction (map04270)

Associated metabolites
Calcium; Magnesium; Cyclic AMP; Pyruvic acid; Pyrophosphate; Adenosine triphosphate; NAD; Guanosine triphosphate; Cyclic GMP; NADH; Phosphate

Gene Ontology
Biological process: transmembrane transport; epidermal growth factor receptor signaling pathway; cellular response to glucagon stimulus; adenylate cyclase-inhibiting G-protein coupled receptor signaling pathway; adenylate cyclase-activating G-protein coupled receptor signaling pathway; fibroblast growth factor receptor signaling pathway; intracellular signal transduction; nerve growth factor receptor signaling pathway; synaptic transmission; water transport; activation of protein kinase A activity; activation of phospholipase C activity; cellular response to ethanol; positive regulation of cAMP biosynthetic process; energy reserve metabolic process
Cellular component: integral to membrane; plasma membrane; intracellular
Component: integral to membrane; intrinsic to membrane; membrane part; cell part
Function: catalytic activity; lyase activity; cyclase activity; adenylate cyclase activity; phosphorus-oxygen lyase activity
Molecular function: ATP binding; metal ion binding; adenylate cyclase activity
Process: nucleoside monophosphate biosynthetic process; metabolic process; nitrogen compound metabolic process; nucleoside monophosphate metabolic process; cellular nitrogen compound metabolic process; nucleobase, nucleoside, nucleotide and nucleic acid metabolic process; nucleobase, nucleoside and nucleotide metabolic process; nucleoside phosphate metabolic process; nucleotide metabolic process; signaling pathway; signaling; intracellular signaling pathway; cyclic nucleotide biosynthetic process

References
PMID 15489334, PMID 7584026